# HrcA regulon

Organism: Microcystis aeruginosa NIES-843
Source: RegPrecise 3
Regulator type: Transcription factor
Regulation mode: repressor
Size: 3 genes in 2 operons
Method: comparative genomics reconstruction; positions are relative to the first gene's start codon

Regulated operons:
Operon groEL2
  Site: TTAGCACTC-(9)-GAGTGCTAA at -63 (score 10.2)
  groEL2 (MAE_03410): Heat shock protein 60 family chaperone GroEL
Operon groES-groEL
  Site: TTAGCACTC-(9)-GAGTGCTAA at -74 (score 10.2)
  groES (MAE_46070): Heat shock protein 60 family co-chaperone GroES
  groEL (MAE_46080): Heat shock protein 60 family chaperone GroEL

Biological process: Heat shock response
Effector: Heat shock
Regulator family: HrcA
Regulator locus tag: MAE_08140
Regulog: HrcA - Cyanobacteria
